SLC22A16
Organism: Homo sapiens
Identifier: Q86VW1
Protein name: Solute carrier family 22 member 16

Regulation collected from pathway and interaction resources:
1. Small molecules without a cited paper, each acts on SLC22A16: 3385 [CancerDrugsDB]

Intercellular roles and location: cell surface, intracellular, plasma membrane, plasma membrane transmembrane, receptor, transmembrane, transporter